Pathway: menaquinone biosynthesis
Organism: Mycobacterium ulcerans (strain Agy99)

Class: Quinol/quinone metabolism

Member: o-succinylbenzoate synthase, gene menC (MUL_0652), UniProt A0PLU7, EC 4.2.1.113
  (1R,6R)-6-hydroxy-2-succinyl-cyclohexa-2,4-diene-1-carboxylate = 2-succinylbenzoate + H2O [RHEA:10196]
  Cofactors: a divalent metal cation
  Function: Converts 2-succinyl-6-hydroxy-2,4-cyclohexadiene-1-carboxylate (SHCHC) to 2-succinylbenzoate (OSB).
  Evidence for the pathway: by sequence model
Member: 2-succinyl-5-enolpyruvyl-6-hydroxy-3-cyclohexene-1-carboxylate synthase, gene menD (MUL_0654), UniProt A0PLU9, EC 2.2.1.9
  isochorismate + 2-oxoglutarate + H(+) = 5-enolpyruvoyl-6-hydroxy-2-succinyl-cyclohex-3-ene-1-carboxylate + CO2 [RHEA:25593]
  Cofactors: Mg(2+), Mn(2+), thiamine diphosphate
  Function: Catalyzes the thiamine diphosphate-dependent decarboxylation of 2-oxoglutarate and the subsequent addition of the resulting succinic semialdehyde-thiamine pyrophosphate anion to isochorismate to yield 2-succinyl-5-enolpyruvyl-6-hydroxy-3-cyclohexene-1-carboxylate (SEPHCHC).
  Evidence for the pathway: by sequence model

Sub-pathway: menaquinol from 1,4-dihydroxy-2-naphthoate
Step 2 of 2: Demethylmenaquinone methyltransferase, gene menG (MUL_0660), UniProt A0PLV5, EC 2.1.1.163
  a 2-demethylmenaquinol + S-adenosyl-L-methionine = a menaquinol + S-adenosyl-L-homocysteine + H(+) [RHEA:42640]
  Evidence for the pathway: by sequence model
